3-chloro-4-(dichloromethyl)-5-hydroxy-2(5H)-furanone
Rattus norvegicus, Comparative Toxicogenomics Database, MeSH C054121

3-chloro-4-(dichloromethyl)-5-hydroxy-2(5H)-furanone results in increased mutagenesis of gene:
- Hprt1 (PMID 17993254)
- Tp53 (PMID 11152562)
